Reaction: AH2 (MNXM1102421) + naphthalene-2,6-disulfonate(2-) (MNXM725054) + O2 (MNXM735438) = 1,2-Dihydroxynaphthalene-6-sulfonate (MNXM32156) + A (MNXM35) + sulfite (MNXM726339)
Not balanced or not checked.
Compounds:
- AH2 (MNXM1102421; seedM:cpd11610)
- naphthalene-2,6-disulfonate(2-) (MNXM725054; chebi:25475), C10H6O6S2, charge -2, SMILES O=S(=O)([O-])C1=CC=C2C=C(S(=O)(=O)[O-])C=CC2=C1
- O2 (MNXM735438; chebi:15379), O2, charge 0, SMILES O=O
- 1,2-Dihydroxynaphthalene-6-sulfonate (MNXM32156; keggC:C16196), C10H8O5S, charge 0, SMILES O=S(=O)(O)C1=CC=C2C(=C1)C=CC(O)=C2O
- A (MNXM35; chebi:13193), H4*, charge 0, SMILES [H][*]([H])([H])[H]
- sulfite (MNXM726339; chebi:17359), O3S, charge -2, SMILES O=S([O-])[O-]

The same reaction in each source database:
- ModelSEED: O2 + AH2 + 2,6-Naphthalenedisulfonic acid = Sulfite + A + 1,2-Dihydroxynaphthalene-6-sulfonate

Names: naphthalene disulfonate 1,2-dioxygenase
EC numbers: 1.14.99.-
Source identifiers: ModelSEED rxn12014
MetaNetX MNXR144763
